# hsa-miR-133b
Type: microRNA
Organism: Homo sapiens
Identifier: URS000032BD73_9606

Targets:
- hsa-miR-133b (microRNA) represses the expression of CXCR4 by post transcriptional regulation. PMID 24330809
- hsa-miR-133b (microRNA) destabilizes CXCR4 by post transcriptional regulation. PMID 24330809